Regulog: T-box(Gly) - Clostridiaceae
Species: Clostridiaceae
Database: RegPrecise 3
Biological process: Amino acid metabolism
Effector: Gly-tRNA
Regulator family: RF00230
Regulator type: RNA regulatory element
Genomes: Clostridium beijerincki NCIMB 8052 (1 genes); Clostridium perfringens ATCC 13124 (1 genes); Clostridium tetani E88 (1 genes); Clostridium acetobutylicum ATCC 824 (1 genes); Clostridium sp. OhILAs (1 genes); Clostridium phytofermentans ISDg (1 genes); Clostridium novyi NT (1 genes); Clostridium botulinum A str. ATCC 3502 (1 genes); Clostridium kluyveri DSM 555 (1 genes); Clostridium butyricum 5521 (1 genes)

Regulated gene orthologs, most conserved first:
- glyS (Glycyl-tRNA synthetase (EC 6.1.1.14)): 10 of 10 genomes (Cbei_0106, CPF_2779, CTC00212, CAC3195, Clos_1255, null, NT01CX_1048, CBO3517, CKL_0180, CBY_2185)
